TAI_TSA_UP
Arabidopsis thaliana, PlantGSEA

Up-regulated by TSA (Table  2 PubmedID:16307366)

Histone acetylation is involved in the regulation of gene expression in plants and eukaryotes. Histone deacetylases (HDACs) are enzymes that catalyze the removal of acetyl groups from histones, which is associated with the repression of gene expression. To study the role of histone acetylation in the regulation of gene expression during seed germination, trichostatin A (TSA), a specific inhibitor of histone deacetylase, was used to treat imbibing Arabidopsis thaliana seeds. GeneChip arrays were used to show that TSA induces up-regulation of 45 genes and down-regulation of 27 genes during seed germination. Eight TSA-up-regulated genes were selected for further analysis ¨C RAB18, RD29B, atEM1, HSP70 and four late embryogenesis abundant protein genes (LEA). A gene expression time course shows that these eight genes are expressed at high levels in the dry seed and repressed upon seed imbibition at an exponential rate. In the presence of TSA, the onset of repression of the eight genes is not affected but the final level of repressed expression is elevated. Chromatin immunoprecipitation and HDAC assays show that there is a transient histone deacetylation event during seed germination at 1 day after imbibition, which serves as a key developmental signal that affects the repression of the eight genes.

Authors: Liming Lai and Xijin Ge
Collection: Literature

Genes (42):
TIP3;1, GolS1, EXO, EXPA8, AT2G33830, TSPO, AT3G15670, AAH, ALDH7B4, NADP-ME1, EM1, RD19, AT4G36010, HSP70, BRI1, NRT1.8, AT3G17520, AT1G61890, J20, ABI2, RAB18, CYP91A2, BGAL8, GBF6, CAX3,
SUS3, LRR XI-23, LTI30, J11, SUC2, LTI65, AT2G39980, AT1G05340, XERO1, NYE1, AT4G25170, EXL5, LEA4-5, PUP10, CYS2, CRU3, LEA7
